Caudatin mediates anti-inflammatory and neuroprotective mechanisms in mast cells
Unveiling the therapeutic potential of caudatin: Structural optimization, pharmacological mechanisms, and therapeutic implications. Guohui Shi, et al. Front Pharmacol. 2025;16(NA). PMC12434130, F3

Caudatin mediates anti-inflammatory and neuroprotective mechanisms in mast cells. and neuronal cells. (Note: (A) Anti-inflammatory signaling in mast cells, involving JNK/AP-1/NF-κB pathway regulation and cytokine modulation (e.g., TNF-α, IL-4) downstream of PMA/PMAC1. (B) Neuroprotective pathways in neuronal cells, including the PPARγ-TFEB axis, autophagy-lysosome function, and Aβ-mediated synaptic protection)

Text mining of the figure suggests these Homo sapiens genes: MAPK8, MAPK9, MAPK10, FOS, FOSB, JUN, JUNB, JUND, SPACA9, SPG21, PPARA, PPARD, PPARG, TFEB
